OM45 (SGD:S000001398)
Organism: Saccharomyces cerevisiae S288C
Type: Gene Ontology causal activity model

Annotated activities:
- OM45 has no recorded biological process [no data found: GO_REF:0000015]
- OM45 has no recorded molecular function [no data found: GO_REF:0000015]
Other statements:
- OM45 (located in mitochondrial outer membrane) [high throughput direct assay: PMID 16407407]
- OM45 (located in mitochondrion) [high throughput direct assay: PMID 16823961]